Reaction: S-adenosyl-L-methionine:demethylspheroidene O-methyltransferase
KEGG reaction R07529

[Equation]
3',4'-Dihydrorhodovibrin + S-Adenosyl-L-methionine <=> 3,4,3',4'-Tetrahydrospirilloxanthin + S-Adenosyl-L-homocysteine

[Compounds]
* S-Adenosyl-L-methionine (C00019, C15H22N6O5S)
* S-Adenosyl-L-homocysteine (C00021, C14H20N6O5S)
* 3',4'-Dihydrorhodovibrin (C15887, C41H62O2)
* 3,4,3',4'-Tetrahydrospirilloxanthin (C15888, C42H64O2)

[Substrate-product pairs]
* S-Adenosyl-L-methionine / S-Adenosyl-L-homocysteine (RC00003)
* 3',4'-Dihydrorhodovibrin / 3,4,3',4'-Tetrahydrospirilloxanthin (RC02082)

[Pathways]
* Carotenoid biosynthesis (map00906)
* Metabolic pathways (map01100)
* Biosynthesis of secondary metabolites (map01110)

[Enzymes]
* demethylspheroidene O-methyltransferase (EC 2.1.1.210)

[Orthologs]
* demethylspheroidene O-methyltransferase (crtF, K09846)

[Comment]
* hydroxyneurosporene methyltransferase(crtF)
